Possible Homo sapiens genes, matched automatically to the figure's text: CCA1, CBL, ICE1
Possible Mus musculus genes, matched automatically to the figure's text: Cbl, Ice1, nr

Caption: Representative diagram of cold responsive signaling pathway in plants. Plants sense cold/freezing signals through membrane receptor (RLK and LRR-RLK) and membrane rigidification. Cold sensing activates calcium channels (CNGC/GRL) that lead to increase Ca2+ in cytoplasm, which in turn activates of Ca2+ related protein likases (CaM, CML, CDPKs, and CBLs) and downstream signaling including MAPK signaling. These signaling cascades finally interacts with ICE1 and controls expression of CBFs/COR genes. COR genes encode proteins required for the biosynthesis of osmoprotectants, cryoprotectants, protein kinases, lipid, hormone, and stress-responsive proteins that are directly involved in cold tolerance. In addition, COR gene-dependent responses involve expression of diverse cold-induced transcription factors, which regulates CBFs expression in either positive or negative manner. The cold/freezing stress and increased Ca2+ activates the NADPH to generate more ROS. ROS and Ca2+ regulate each other’s concentration, and this cross talk controls the expression of defense gene in the nucleus. Cold/freezing stress also triggers NO synthesis that is essential for cold acclimation response through CBF dependent manner. In another cold signaling pathway, 14-3-3 protein get phosphorylation by CRPK1 followed by translocation from the cytoplasm to the nucleus where it interacts with CBFs and trigger its degradation through the 26S proteasome pathway. In Arabidopsis, clock related MYB proteins RVE4/RVE8 plays an direct transcriptional activators of DREB1 expression in cold stress. In unstressed condition CCA1 and LHY suppressed DREB1 expression, wheras in stressed condition RVE4/RVE8 translocate from cytoplasm to the nucleus and induces the expression of CBFs/DREB1 through cis acting element EE by rapidly degrading CCA1and LHY. Abbreviations: RLK, receptors like protein kinases; LRR-RLK leucine-rich repeats receptor-like protein kinase; CNGC, cyclic nucleotide-gated calcium channel; GLRs, glutamate-like receptor homologs; Ca2+, calcium ion; calcium binding proteins like CaM, calmodulin; CML, CaM-like proteins; CDPKs, Ca2+ dependent protein kinases; CBLs, calcineurin B-like proteins; MAPK, mitogen-activated protein kinase; CBFs, C-repeat Binding Factors; ICE, Inducer of CBF Expression; COR, cold-responsive; ROS, reactive oxygen species; NO, nitric oxide; CRPK1, cold-responsive protein kinase 1; RVE4/8, reveille4/8; lhy-cca1-Like1 (/LCL1); CCA1, circadian clock’s oscillator component circadian clock-associated1; LHY, late elongated hypocotyl; EE, cis acting element; TFs, transcription factors; DREB1, dehydration responsive element binding-protein 1.
Paper: Cold adaptation strategies in plants—An emerging role of epigenetics and antifreeze proteins to engineer cold resilient plants. Satyakam, et al. Front Genet. 2022;13:909007. PMC9459425, F1
Pathway figure: Cold adaptation strategies in plants—An emerging role of epigenetics and antifreeze proteins to engineer cold resilient plants
